MNXR172459: (methylsulfanyl)alkanaldoxime N-monooxygenase

Reaction: mercaptoethanol + (E)-(indol-3-yl)acetaldehyde oxime + O2 + NADPH = S-Mercaptoyl-indole-3-acetaldoxime + NADP(+) + 2 H2O
Not balanced or not checked.
Compounds:
- mercaptoethanol (MNXM1093356; chebi:41218), C2H6OS, charge 0, SMILES OCCS
- (E)-(indol-3-yl)acetaldehyde oxime (MNXM1364301; chebi:17545), C10H10N2O, charge 0, SMILES O/N=C/CC1=CNC2=C1C=CC=C2
- O2 (MNXM735438; chebi:15379), O2, charge 0, SMILES O=O
- NADPH (MNXM738702; chebi:57783), C21H26N7O17P3, charge -4, SMILES NC(=O)C1=CN([C@@H]2O[C@H](COP(=O)([O-])OP(=O)([O-])OC[C@H]3O[C@@H](N4C=NC5=C4N=CN=C5N)[C@H](OP(=O)([O-])[O-])[C@@H]3O)[C@@H](O)[C@H]2O)C=CC1
- S-Mercaptoyl-indole-3-acetaldoxime (MNXM1099924; sabiorkM:30486)
- NADP(+) (MNXM5; chebi:58349), C21H25N7O17P3, charge -3, SMILES NC(=O)C1=CC=C[N+]([C@@H]2O[C@H](COP(=O)([O-])OP(=O)([O-])OC[C@H]3O[C@@H](N4C=NC5=C4N=CN=C5N)[C@H](OP(=O)([O-])[O-])[C@@H]3O)[C@@H](O)[C@H]2O)=C1
- H2O (WATER; mnx:WATER), H2O, charge 0, SMILES [H]O[H]
EC numbers: 1.14.14.43 ((methylsulfanyl)alkanaldoxime N-monooxygenase); 1.14.14.45 (aromatic aldoxime N-monooxygenase)

The same reaction in each source database:
- SABIO-RK 14619: H+ + NADPH + O2 + 2-Mercaptoethanol + 3-Indoleacetaldoxime = 2 H2O + NADP+ + S-Mercaptoyl-indole-3-acetaldoxime
